Decaketide tricyclic intermediate
KEGG compound C18709

Properties
  Formula: C20H16O8
  Exact mass: 384.0845
  Mol weight: 384.33

Reactions
  7,12-Decaketide intermediate 1 <=> Decaketide tricyclic intermediate (R09350)

Pathways
  Biosynthesis of type II polyketide products (map01057)
  Metabolic pathways (map01100)
  Biosynthesis of secondary metabolites (map01110)

Modules
  Type II polyketide backbone biosynthesis, acyl-CoA + malonyl-CoA => polyketide (M00778)

Cross-references
  PubChem: 124489383
